Complex: BID:BCL-2 complex
Organism: Homo sapiens
Complex Portal accession: CPX-1984
Also called: BID:BCL-2; BID:BCL2; BCL-2:BID
Assembly: Heterodimer

BH3 domain-containing BID interacts with BCL-2. BCL-2 inhibits BID-induced cytochrome c leakage from mitochondria without ameliorating BID processing or tBID translocation to mitochondria.

Gene Ontology: negative regulation of apoptotic process (GO:0043066); BID-BCL-2 complex (GO:0097139)

Components:
BCL2 (Apoptosis regulator Bcl-2, UniProt P10415), 1 copy
BID (BH3-interacting domain death agonist, UniProt P55957), 1 copy

Reactome: R-HSA-114339
Evidence: physical interaction evidence used in manual assertion (ECO:0000353); intact:EBI-519684
References: PMID 14634621